Hedgehog-Induced Osteogenesis
Assessment of Hedgehog Signaling Pathway Activation for Craniofacial Bone Regeneration in a Critical-Sized Rat Mandibular Defect. Matthew Q. Miller, et al. JAMA Facial Plast Surg. 2019 Mar-Apr;21(2):110-117. PMC6439804, F1

Hedgehog signaling encourages pluripotent mesenchymal stem cells to differentiate into osteoblasts while suppressing adipogenesis. Gli1, Gli2, and Gli3 indicate glioma-associated oncogene protein 1, 2, and 3; MSC, mesenchymal stem cells; PTCH, patched receptor; SAG, smoothened agonist; and SMO, smoothened receptor.

Text mining of the figure suggests these Homo sapiens genes: SAG, SMO, GLI2, GLI3, MSC
